A lipid-related gene of Rattus norvegicus (LIPID MAPS Proteome Database).

EC Number: 6.2.1.3
Catalytic Activity: ATP + a long-chain fatty acid + CoA = AMP + diphosphate + an acyl-CoA.
Function: Mediates activation of long-chain fatty acids for both synthesis of cellular lipids, and degradation via beta-oxidation. Able to activate long-chain fatty acids. Has increased ability to activate oleic and linoleic acid. May play a role in spermatogenesis (By similarity)
Similarity: Belongs to the ATP-dependent AMP-binding enzyme family. Bubblegum subfamily
Subcellular Location: Cytoplasm . Membrane {ECO:0000250}; Peripheral membrane protein .
KEGG pathways: Adipocytokine signaling pathway; beta-Oxidation, acyl-CoA synthesis; Fatty acid biosynthesis; Fatty acid degradation; Fatty acid metabolism; Metabolic pathways; PPAR signaling pathway
GO function: acyl-CoA hydrolase activity (IEA); ATP binding (IEA); long-chain fatty acid-CoA ligase activity (IEA)
GO process: cell differentiation (IEA); multicellular organismal development (IEA); spermatogenesis (IEA)
GO component: cytosol (IEA); membrane (IEA); mitochondrion (IEA)
Domains: AMP-binding, conserved site; AMP-dependent synthetase/ligase

Together, these records describe Acsbg2, acyl-CoA synthetase bubblegum family member 2 (Rattus norvegicus).